Organism: Homo sapiens
Category: Metabolite Pathway / Metabolic

Compounds and other labels in the diagram
Amino acids; Protein

Pathway: Teriparatide Drug Metabolism (SMP0128020)